Pathway figure: P53 signaling pathway: In normal conditions (black arrows), p53 is maintained at very low levels
Paper: Alterations of the TP53 Gene in Gastric and Esophageal Carcinogenesis. Marilanda Ferreira Bellini, et al. J Biomed Biotechnol. 2012;2012:891961. PMC3420349, F1
Possible Homo sapiens genes, matched automatically to the figure's text: ATM, ATR, MDM2, BAX, PCNA

Caption: The p53 signaling pathway: In normal conditions (black arrows), p53 is maintained at very low levels. p53 is downregulated by MDM2 (murine double minute 2) and MDMX (Mdm4 p53 binding protein homolog mouse). MDM2 is an E3 ubiquitin ligase, which controls p53 proteasomal degradation. MDMX lacks the E3 ligase function and suppresses the transcriptional activity of p53, which is independent of MDM2. It also forms a heterodimeric complex with MDM2 and stimulates MDM2-mediated p53 degradation. The expression of MDM2 is controlled by p53 itself through a negative feedback loop. In stress conditions (red arrows) p53 responds to a range of environmental and intracellular stresses, including agents that cause DNA damage, ultraviolet radiation, and oxidative stress.In damage response are activated several kinases (ataxia telangiectasia mutated (ATM) and ataxia telangiectasia and Rad3 related (ATR)), which cause conformational changes in p53, MDMX, and MDM2 blocking their interactions and resulting in p53 stabilization. Activated p53 protein subsequently transactivates expression of several target genes, such as the cyclin-dependent kinase inhibitor protein p21WAF1, which induce G1/S arrest, proapoptotic genes particularly those involved in the mitochondrial pathway of apoptosis, such as BAX, and genes involved in DNA repair, such as GADD45/PCNA.
